Variant: PTGER2 polymorphism
KEGG variant 5732v1, Homo sapiens
Type: Loss of function
Gene: PTGER2  prostaglandin E receptor 2

## Variations
polymorphism; OmimVar: 176804

## Networks
Efferocytosis (nt06535)

## Diseases
Asthma with nasal polyps and aspirin intolerance (H01191)

## References
Jinnai N et al. Polymorphisms in the prostaglandin E2 receptor subtype 2 gene confer susceptibility to aspirin-intolerant asthma: a candidate gene approach. Hum Mol Genet 13:3203-17 (2004) PMID:15496426
